EC 2.1.1.218: tRNA (adenine9-N1)-methyltransferase (BRENDA)
Reaction: S-adenosyl-L-methionine + adenine9 in tRNA = S-adenosyl-L-homocysteine + N1-methyladenine9 in tRNA
Class: Transferases > Transferring one-carbon groups > Methyltransferases
Synonyms: TK0422p, Trm10p (ambiguous), tRNA m1A9 MTase, tRNA m1A9-methyltransferase, tRNA(m1G9/m1A9)-methyltransferase, tRNA(m1G9/m1A9)MTase

Helm, M.; Giegé, R.; Florentz, C. A Watson-Crick base-pair-disrupting methyl group (m1A9) is sufficient for cloverleaf folding of human mitochondrial tRNALys (1999), Biochemistry, 38, 13338-13346.
Organisms: Homo sapiens
Natural substrates and products: S-adenosyl-L-methionine + adenine9 in tRNA -> S-adenosyl-L-homocysteine + N1-methyladenine9 in tRNA (the Watson-Crick base-pair-disrupting methyl group N1-methyladenine9 is sufficient for cloverleaf folding of human mitochondrial tRNALys)
Substrates and products: S-adenosyl-L-methionine + adenine9 in tRNA -> S-adenosyl-L-homocysteine + N1-methyladenine9 in tRNA

Sakurai, M.; Ohtsuki, T.; Watanabe, K. Modification at position 9 with 1-methyladenosine is crucial for structure and function of nematode mitochondrial tRNAs lacking the entire T-arm (2005), Nucleic Acids Res., 33, 1653-1661.
Organisms: Ascaris suum
Natural substrates and products: S-adenosyl-L-methionine + adenine9 in tRNA -> S-adenosyl-L-homocysteine + N1-methyladenine9 in tRNA (all the T-armless tRNAs possess 1-methyladenosine at position 9. This modification is structurally and functionally important for tRNAs in Ascaris suum mitochondria)

Kempenaers, M.; Roovers, M.; Oudjama, Y.; Tkaczuk, K.L.; Bujnicki, J.M.; Droogmans, L. New archaeal methyltransferases forming 1-methyladenosine or 1-methyladenosine and 1-methylguanosine at position 9 of tRNA (2010), Nucleic Acids Res., 38, 6533-6543.
Organisms: Sulfolobus acidocaldarius, Thermococcus kodakarensis
Protein: Saci_1677 (Q4J894) [Sulfolobus acidocaldarius]; TK0422 (Q5JD38) [Thermococcus kodakarensis]
Natural substrates and products: S-adenosyl-L-methionine + adenine9 in tRNA -> S-adenosyl-L-homocysteine + N1-methyladenine9 in tRNA [Sulfolobus acidocaldarius]; S-adenosyl-L-methionine + adenine9 in tRNA -> S-adenosyl-L-homocysteine + N1-methyladenine9 in tRNA (the bifunctional enzyme catalyzes both methylation of guanine9 and methylation of adenine9 in tRNA) [Thermococcus kodakarensis]
Substrates and products: S-adenosyl-L-methionine + adenine9 in tRNA -> S-adenosyl-L-homocysteine + N1-methyladenine9 in tRNA (formation of N1-methyladenosine9 in tRNAAla from Thermococcus kodakaraensis that contains an adenine at position 9. The enzyme forms approximately the same amount of m1A and m1G when the tRNA of the yeast strain Y16243 is used as substrate. Given that occurrence of A9 and G9 in this tRNA population is almost equal (about 50% each) this result indicates that the enzyme TK0422p does not show any preference for one of these two nucleosides. The ratio m1A/m1G formed from Escherichia coli tRNA is higher than that with tRNA from the yeast Y16243 strain. This is consistent with the fact that there are about two times more tRNAs with A9 than with G9 in Escherichia coli. The enzyme is active in a pH range 5.5-9.75. The intensity of m1A and m1G spots varies greatly as a function of the pH. At pH 5.5, m1A MTase activity of TK0422p is predominant over m1G. At pH 7 or higher, both m1A and m1G are detected, m1G intensity growing with increasing pH) [Thermococcus kodakarensis]; S-adenosyl-L-methionine + adenine9 in tRNA -> S-adenosyl-L-homocysteine + N1-methyladenine9 in tRNA (the enzyme is specific for adenine9 in tRNA, does not catalyse the methylation of guanine9 in tRNA from Saccharomyces cerevisiae. No m1A is formed in a mutant of the tRNAMeti where position 9 is occupied by a guanosine (tRNAMeti A9G)) [Sulfolobus acidocaldarius]
pH optimum: 8 (assay at) [Thermococcus kodakarensis, Sulfolobus acidocaldarius]
pH range: 5.5-9.75 (the bifunctional enzyme is active in a pH range 5.5-9.75. The intensity of m1A and m1G spots varies greatly as a function of the pH. At pH 5.5, m1A MTase activity of TK0422p is predominant over m1G. At pH 7 or higher, both m1A and m1G are detected, m1G intensity growing with increasing pH) [Thermococcus kodakarensis]
Temperature optimum: 50 °C (assay at) [Thermococcus kodakarensis, Sulfolobus acidocaldarius]
Cloning: expression in Escherichia coli [Thermococcus kodakarensis, Sulfolobus acidocaldarius]
Names used: TK0422p [Thermococcus kodakarensis]; Trm10p (ambiguous) [Thermococcus kodakarensis]; tRNA m1A9 MTase [Sulfolobus acidocaldarius]; tRNA m1A9-methyltransferase [Sulfolobus acidocaldarius]; tRNA(m1G9/m1A9)-methyltransferase [Thermococcus kodakarensis]; tRNA(m1G9/m1A9)MTase [Thermococcus kodakarensis]

Oerum, S.; Degut, C.; Barraud, P.; Tisne, C. m1A Post-transcriptional modification in tRNAs (2017), Biomolecules, 7, 20 .
Organisms: Homo sapiens, Sulfolobus acidocaldarius, Sulfolobus acidocaldarius ATCC 33909, Sulfolobus acidocaldarius DSM 639, Sulfolobus acidocaldarius JCM 8929, Sulfolobus acidocaldarius NBRC 15157, Sulfolobus acidocaldarius NCIMB 11770, Thermococcus kodakarensis, Thermococcus kodakarensis ATCC BAA-918, Thermococcus kodakarensis JCM 12380
Protein: TRMT10C (Q7L0Y3) [Homo sapiens]; Saci_1677 (Q4J894) [Sulfolobus acidocaldarius, Sulfolobus acidocaldarius ATCC 33909, Sulfolobus acidocaldarius DSM 639, Sulfolobus acidocaldarius JCM 8929, Sulfolobus acidocaldarius NBRC 15157, Sulfolobus acidocaldarius NCIMB 11770]; TK0422 (Q5JD38) [Thermococcus kodakarensis, Thermococcus kodakarensis ATCC BAA-918, Thermococcus kodakarensis JCM 12380]
Natural substrates and products: S-adenosyl-L-methionine + adenine9 in tRNA -> S-adenosyl-L-homocysteine + N1-methyladenine9 in tRNA [Thermococcus kodakarensis, Sulfolobus acidocaldarius, Homo sapiens, Thermococcus kodakarensis JCM 12380, Sulfolobus acidocaldarius DSM 639, Thermococcus kodakarensis ATCC BAA-918, Sulfolobus acidocaldarius ATCC 33909, Sulfolobus acidocaldarius NBRC 15157, Sulfolobus acidocaldarius NCIMB 11770, Sulfolobus acidocaldarius JCM 8929]
Substrates and products: the archaeal Trm10 enzyme does not exhibit activity on guanine9 residues in tRNA, no activity of EC 2.1.1.221 [Sulfolobus acidocaldarius, Sulfolobus acidocaldarius DSM 639, Sulfolobus acidocaldarius ATCC 33909, Sulfolobus acidocaldarius NBRC 15157, Sulfolobus acidocaldarius NCIMB 11770, Sulfolobus acidocaldarius JCM 8929]; the human Trm10C enzyme is bifunctional and methylates adenine9 (EC 2.1.1.218) and guanine9 (EC 2.1.1.221) residues in tRNA [Homo sapiens]; the Trm10 enzyme from Thermococcus kodakarensis is bifunctional and methylates adenine9 (EC 2.1.1.218) and guanine9 (EC 2.1.1.221) residues in tRNA [Thermococcus kodakarensis, Thermococcus kodakarensis JCM 12380, Thermococcus kodakarensis ATCC BAA-918]
Cofactors: S-adenosyl-L-methionine [Thermococcus kodakarensis, Sulfolobus acidocaldarius, Homo sapiens]
Function: evolution (aside from an active site aspartate residue, alignment of the available Trm10 protein structures and their primary sequences show no other obvious amino acid candidates in the active site that could account for the differences between m1G9-specific (Saccharomyces cerevisiae and Schizosaccharomyces pombe), m1A9-specific (Sulfolobus acidocaldarius) and m1A9/m1G9 dual-specific (human Trmt10C and Trm10 from Thermococcus kodakarensis) Trm10 MTases. It is possible that the purine specificity might simply be due to differences in surface charge around the active site and size and/or layout of the purine-binding pocket, which could allow different Trm10 family members to accommodate different purine substrates, rather than to specific residues for catalysis. The active site pocket is more open for the m1G9-specific Trmt10A and m1A9-specific Trm10, compared to the other Trm10 proteins. No obvious similarities are observed within the m1G9-specific group of proteins that are also clearly different from the m1A9-specific Trm10, and altered in the m1G9/m1A9 dual-specific protein) [Thermococcus kodakarensis, Sulfolobus acidocaldarius, Homo sapiens]; malfunction (mutation of catalytic residue Asp184 abolishes m1A9 activity in the archaeal Trm10 protein) [Sulfolobus acidocaldarius]; malfunction (mutation of catalytic residue Asp206 abolishes m1A9 activity in the archaeal Trm10 protein) [Thermococcus kodakarensis]; metabolism (the methylation on the N1 atom of adenosine to form 1-methyladenosine (m1A) has been identified at nucleotide position 9, 14, 22, 57, and 58 in different tRNAs. In some cases, these modifications have been shown to increase tRNA structural stability and induce correct tRNA folding. The m1A9 MTases belong to the Trm10 subfamily of the SPOUT superfamily. In addition to the m1A9 modification, the Trm10 subfamily of MTases methylates guanosine in some organisms) [Thermococcus kodakarensis, Sulfolobus acidocaldarius, Homo sapiens]; in human Trmt10C, the catalytic aspartate residue, found in archaeal m1A9 MTases, is replaced by leucine that, due to its uncharged nature, is likely to act differently in catalysis than a charged aspartate residue. Another aspartate residue is located deep in the active site pocket of human Trmt10C (Asp293) and might be involved in catalysis, but seems unlikely to be the determinant for m1A9 activity, as this position is occupied by aspartate in the m1G9-specific Trm10 proteins from yeast, and is not conserved in m1A9 active Trm10 proteins from Sulfolobus acidocaldarius and Thermococcus kodakarensis. tRNA recognition by Trm10 enzymes, overview [Homo sapiens]; tRNA recognition by Trm10 enzymes, overview [Thermococcus kodakarensis, Sulfolobus acidocaldarius]
Crystal structure: crystal structure PDB ID 5A7T [Thermococcus kodakarensis, Sulfolobus acidocaldarius]
Names used: m1A9 MTase [Sulfolobus acidocaldarius]; see also EC 2.1.1.221 [Thermococcus kodakarensis, Homo sapiens]; SPOUT MTase [Thermococcus kodakarensis, Sulfolobus acidocaldarius, Homo sapiens]; Trm10 [Thermococcus kodakarensis, Sulfolobus acidocaldarius]; Trmt10C [Homo sapiens]

Krishnamohan, A.; Dodbele, S.; Jackman, J. Insights into catalytic and tRNA recognition mechanism of the dual-specific tRNA methyltransferase from Thermococcus kodakarensis (2019), Genes (Basel), 10, 100 .
Organisms: Thermococcus kodakarensis, Thermococcus kodakarensis ATCC BAA-918
Protein: TK0422 (Q5JD38) [Thermococcus kodakarensis, Thermococcus kodakarensis ATCC BAA-918]
Natural substrates and products: S-adenosyl-L-methionine + adenine9 in tRNA -> S-adenosyl-L-homocysteine + N1-methyladenine9 in tRNA [Thermococcus kodakarensis]
Substrates and products: usage of [alpha-32P]-labeled tRNA substrates. The enzyme shows activity with both guanine9 and adenine9 containing tRNAs for methylation on N1. Bifunctional enzymes (catalyzing both m1A9 and m1G9) share the same rate-determining step for methylation as the monofunctional enzyme, these enzymes would also exhibit a different pattern of pH dependence for the two methylation reactions because of the difference in N1 pKa between adenine versus guanine [Thermococcus kodakarensis]; S-adenosyl-L-methionine + adenine9 in tRNAPhe -> S-adenosyl-L-homocysteine + N1-methyladenine9 in tRNAPhe (tRNA substrate from Saccharomyces cerevisiae) [Thermococcus kodakarensis]; S-adenosyl-L-methionine + adenine9 in tRNAThr -> S-adenosyl-L-homocysteine + N1-methyladenine9 in tRNAThr (tRNA substrate from Thermococcus kodakarensis) [Thermococcus kodakarensis]
Cofactors: S-adenosyl-L-methionine [Thermococcus kodakarensis]
Metals and ions: Mg2+ (required, the two tRNAs from Saccharomyces cerevisiae requires a much higher Mg2+ concentration (6-10 mM in the assay) for maximal TkTrm10 activity compared to the two Thermococcus kodakarensis tRNAs, for which maximal activity is observed at about 1 mM Mg2+ or less. Similar trends are exhibited for both m1G9 and m1A9 reactions, indicating that the identity of the target purine does not affect the observed metal dependencies) [Thermococcus kodakarensis]; no activity is detected in the absence of metal [Thermococcus kodakarensis]
KM: enzyme kinetic analysis and modeling [Thermococcus kodakarensis]
kcat: 0.002 s-1 for adenine9 in tRNAThr (pH 8.0, 50°C, recombinant enzyme, tRNA substrate from Thermococcus kodakarensis) [Thermococcus kodakarensis]; 0.0093 s-1 for adenine9 in tRNAPhe (pH 8.0, 40°C, recombinant enzyme, tRNA substrate from Saccharomyces cerevisiae) [Thermococcus kodakarensis]
Function: residue G202 is important for catalytic activity regardless of the target purine of the tRNA species to be modified [Thermococcus kodakarensis]
Variants: D104A (site-directed mutagenesis, the mutant shows moderately reduced activity compared to wild-type) [Thermococcus kodakarensis]; D104A/E115Q/D245A (site-directed mutagenesis, almost inactive mutant) [Thermococcus kodakarensis]; D104N (site-directed mutagenesis, the mutant shows slightly reduced activity compared to wild-type) [Thermococcus kodakarensis]; D104N/D206N/D245N (site-directed mutagenesis, the mutant shows highly reduced activity compared to wild-type) [Thermococcus kodakarensis]; D104N/D206N/D245N/E115Q (site-directed mutagenesis, the mutant shows highly reduced activity compared to wild-type) [Thermococcus kodakarensis]; D206A (site-directed mutagenesis, the enzyme activity is modestly reduced compared to wild-type) [Thermococcus kodakarensis]; D206A/D245A (site-directed mutagenesis, the enzyme activity is abolished in the double mutant) [Thermococcus kodakarensis]; D206N (site-directed mutagenesis, the mutant shows moderately reduced activity compared to wild-type) [Thermococcus kodakarensis]; D245A (site-directed mutagenesis, the enzyme activity is modestly reduced compared to wild-type) [Thermococcus kodakarensis]; D245N (site-directed mutagenesis, the mutation has no significant effect on the A-preference for TktRNAAsp, but exhibits a modest, but shows about 4fold reduced G-preference activity compared to wild-type) [Thermococcus kodakarensis]; E115Q (site-directed mutagenesis, the mutant shows moderately reduced activity compared to wild-type) [Thermococcus kodakarensis]; G202R (site-directed mutagenesis, the mutant is nearly inactive, nearly complete loss of both m1G9 and m1A9 activity) [Thermococcus kodakarensis]; G242R (site-directed mutagenesis, the mutant shows unaltered activity) [Thermococcus kodakarensis]; Q122A (site-directed mutagenesis, the mutant shows highly reduced activity compared to wild-type) [Thermococcus kodakarensis]
Subunits: x * 44000, recombinant His6-tagged enzyme, SDS-PAGE [Thermococcus kodakarensis]
pH optimum: 8 (assay at) [Thermococcus kodakarensis]
pH range: pH-rate profiles for the two activities catalyzed by the bifunctional methyltransferase TkTrm10, cf. EC 2.1.1.221 [Thermococcus kodakarensis]
Temperature optimum: 40-50 °C (assay at, with Saccharomyces cervisiae tRNA and Thermococcus kodakarensis tRNA, respectively) [Thermococcus kodakarensis]
Cloning: gene TK0422, sequence comparisons, recombinant expression of N-terminally His6-tagged protein in Escherichia coli [Thermococcus kodakarensis]
Purification: recombinant N-terminally His6-tagged protein from Escherichia coli by nickel affinity chromatography and dialysis [Thermococcus kodakarensis]
Names used: m1R9-specific TkTrm10 [Thermococcus kodakarensis]; see also EC 2.1.1.221 [Thermococcus kodakarensis]; TkTrm10 [Thermococcus kodakarensis]

Van Laer, B.; Roovers, M.; Wauters, L.; Kasprzak, J.; Dyzma, M.; Deyaert, E.; Singh, R.; Feller, A.; Bujnicki, J.; Droogmans, L.; Versees, W. Structural and functional insights into tRNA binding and adenosine N1-methylation by an archaeal Trm10 homologue (2016), Nucleic Acids Res., 44, 940-953 .
Organisms: Sulfolobus acidocaldarius, Sulfolobus acidocaldarius ATCC 33909
Protein: Saci_1677 (Q4J894) [Sulfolobus acidocaldarius, Sulfolobus acidocaldarius ATCC 33909]
Natural substrates and products: S-adenosyl-L-methionine + adenine9 in tRNA -> S-adenosyl-L-homocysteine + N1-methyladenine9 in tRNA [Sulfolobus acidocaldarius, Sulfolobus acidocaldarius ATCC 33909]
Substrates and products: model for substrate tRNA binding by SaTrm10, in silico tRNA-SaTrm10 docking, role of Asp184 and Asp220 in the catalytic mechanism of SaTrm10, tRNA binding mechanism, overview [Sulfolobus acidocaldarius, Sulfolobus acidocaldarius ATCC 33909]; S-adenosyl-L-methionine + adenine9 in tRNAiMet -> S-adenosyl-L-homocysteine + N1-methyladenine9 in tRNAiMet (docking model of tRNAiMet of Sulfolobus acidocaldarius onto SaTrm10-SAH) [Sulfolobus acidocaldarius, Sulfolobus acidocaldarius ATCC 33909]
Cofactors: S-adenosyl-L-methionine [Sulfolobus acidocaldarius]
Metals and ions: Mg2+ (required for activity, best at 5 mM) [Sulfolobus acidocaldarius]
Function: tRNA binding and adenosine N1-methylation by an archaeal Trm10 homologue, structure-function analysis, overview. N1-adenosine methylation by SaTrm10 requires two catalytic aspartate residues [Sulfolobus acidocaldarius]
Variants: D184N (site-directed mutagenesis, kinetics and structure comparison) [Sulfolobus acidocaldarius]; D220N (site-directed mutagenesis, kinetics and structure comparison) [Sulfolobus acidocaldarius]; K121E (site-directed mutagenesis, the mutant shows highly reduced activity compared to wild-type) [Sulfolobus acidocaldarius]; K185E (site-directed mutagenesis, the mutant shows very highly reduced activity compared to wild-type) [Sulfolobus acidocaldarius]; K249E (site-directed mutagenesis, the mutant is almost inactive) [Sulfolobus acidocaldarius]; K38E (site-directed mutagenesis, the mutant shows very highly reduced activity compared to wild-type) [Sulfolobus acidocaldarius]; K5E (site-directed mutagenesis, the mutant shows moderately reduced activity compared to wild-type) [Sulfolobus acidocaldarius]; K64E (site-directed mutagenesis, the mutant shows highly reduced activity compared to wild-type) [Sulfolobus acidocaldarius]; K75E (site-directed mutagenesis, the mutant shows very highly reduced activity compared to wild-type) [Sulfolobus acidocaldarius]; K78E (site-directed mutagenesis, the mutant shows moderately reduced activity compared to wild-type) [Sulfolobus acidocaldarius]; R276E (site-directed mutagenesis, the mutant shows moderately reduced activity compared to wild-type) [Sulfolobus acidocaldarius]; R288E (site-directed mutagenesis, the mutant is almost inactive) [Sulfolobus acidocaldarius]; R47E (site-directed mutagenesis, the mutant shows very highly reduced activity compared to wild-type) [Sulfolobus acidocaldarius]; R74E (site-directed mutagenesis, the mutant shows very highly reduced activity compared to wild-type) [Sulfolobus acidocaldarius]
Subunits: monomer (1 * 33200, native enzyme, SDS-PAGE, 1 * 35300, recombinant His-tagged enzyme, SDS-PAGE) [Sulfolobus acidocaldarius]; monomeric, full length SaTrm10 SAH displays an overall (tRNA resembling) L-shape and can be divided in three regions: a central domain (residues 89-246) which adopts a typical SPOUT fold, an N-terminal domain (residues 1-79) and a C-terminal helical domain (residues 247-292). The N-terminal domain is formed by a curved beta-sheet and two alpha-helices which together resemble a horse shoe [Sulfolobus acidocaldarius]
Molecular weight: 35000 Da (native enzyme, gel filtration) [Sulfolobus acidocaldarius]; 38000 Da (recombinant His-tagged enzyme, gel filtration) [Sulfolobus acidocaldarius]
pH optimum: 8 (assay at) [Sulfolobus acidocaldarius]
Temperature optimum: 25 °C (assay at) [Sulfolobus acidocaldarius]
Crystal structure: purified recombinant truncated construct of SaTrm10, lacking the C-terminal domain, native and enriched in selenomethionine (SaTrm10 1-249 and SaTrm10 1-249 SAD, respectively), hanging drop vapour diffusion, for SaTrm10 1-249: mixing of 15 mg/ml protein solution with an equal volume of crystallisation buffer containing 8% ethylene glycol, 0.1 M HEPES, pH 7.5, and 10% PEG 8000, for SaTrm10 1-249 SAD: mixing of 15 mg/ml protein solution with an equal volume of crystallisation buffer containing 2% dioxane, 0.05 M bicine, pH 9.0, and 15% PEG 20000, for full-length enzyme: mixing of 8 mg/ml protein in the presence of 1 mM SAH with an equal volume of crystallisation buffer containing 0.4 M (NH4)2SO4, 0.1 M sodium acetate, pH 4.5, and 15-20% PEG2000MME, several months, 20°C, X-ray diffraction structure determination and analysis at 2.1-2.4 A resolution, molecular replacement and modelling [Sulfolobus acidocaldarius]
Cloning: recombinant expression of His-tagged full-length wild-type enzyme, of truncated enzyme SaTrm10 1-249, and of enzyme mutants in Escherichia coli strain Rosetta (DE3)pLysS, recombinant expression of nontagged wild-type enzyme [Sulfolobus acidocaldarius]
Purification: recombinant His-tagged full-length wild-type enzyme, truncated enzyme SaTrm10 1-249, and enzyme mutants from Escherichia coli strain Rosetta (DE3)pLysS by nickel affinity chromatography and gel filtration, recombinant nontagged wild-type enzyme by anion exchange and cation exchange chromatography, followed by gel filtration [Sulfolobus acidocaldarius]
Names used: adenosine-specific Trm10 [Sulfolobus acidocaldarius]; SaTrm10 [Sulfolobus acidocaldarius]; Trm10 [Sulfolobus acidocaldarius]

Howell, N.; Jora, M.; Jepson, B.; Limbach, P.; Jackman, J. Distinct substrate specificities of the human tRNA methyltransferases TRMT10A and TRMT10B (2019), RNA, 25, 1366-1376 .
Organisms: Homo sapiens
Protein: TRMT10B (Q6PF06)
Natural substrates and products: S-adenosyl-L-methionine + adenine9 in tRNAArg -> S-adenosyl-L-homocysteine + N1-methyladenine9 in tRNAArg; S-adenosyl-L-methionine + adenine9 in tRNAAsp -> S-adenosyl-L-homocysteine + N1-methyladenine9 in tRNAAsp; S-adenosyl-L-methionine + adenine9 in tRNATrp -> S-adenosyl-L-homocysteine + N1-methyladenine9 in tRNATrp
Substrates and products: substrate specificity analysis and comparison of hTRMT10A and hTRMT10B enzymes, overview. Purified hTRMT10B lacks m1G9 methyltransferase activity with several tested Saccharomyces cerevisiae and human tRNA substrates. hTRMT10A and hTRMT10B catalyze methylation of different tRNA substrates. hTRMT10B displays only very weak m1G9 activity on two substrates, human tRNAArg and tRNATrp, with no detectible activity on any other G9-containing tRNA. hTRMT10B, and not hTRMT10A, is indeed capable of catalyzing m1A9 methylation on tRNAAsp in vitro, while hTRMT10B has the sole responsibility for generating the m1A9 modification. hTRMT10A displays higher in vitro catalytic rates than hTRMT10B
Cofactors: S-adenosyl-L-methionine
KM: single-turnover kinetic analysis of the enzyme with representative tRNA substrates, tRNAArg, tRNATrp, and tRNAAsp
Function: evolution (the enzyme belongs to the tRNA m1R9 methyltransferase (Trm10) family, which is conserved throughout eukarya and archaea. Distinct substrate specificities of the human tRNA methyltransferases TRMT10A and TRMT10B. hTRMT10A and hTRMT10B are not biochemically redundant. hTRMT10A is the de facto methyltransferase responsible for all m1G9 formation on cytosolic tRNA, and hTRMT10B has a much more limited and specific role in tRNA processing in humans); purified hTRMT10B lacks m1G9 methyltransferase activity with several tested Saccharomyces cerevisiae and human tRNA substrates; physiological function (hTRMT10B exhibits a restricted selectivity unusual for the Trm10 enzyme family)
Localisation: cytoplasm
Variants: G231R (site-directed mutagenesis, the mutation abolishs methylation of tRNAAsp and tRNATrp, with some residual (though reduced) activity on tRNAArg); G231R/G232R (site-directed mutagenesis, the double mutant displays no methylation activity on any of the three substrates)
Names used: hTRMT10B; TRMT10B; tRNA m1A9 methyltransferase; tRNA m1R9 methyltransferase